Organism: Homo sapiens

Complexes listed under this subunit:
Glycosylphosphatidylinositol-mannosyltransferase I complex: PIGX, [this subunit] [ComplexPortal, KEGG-MEDICUS; PMID 32156170, 14755292, 29484956]

Subunit: PIGM